Text mining of the figure suggests these Homo sapiens genes: PTEN, PDK1, DEPTOR, TSC2, TSC1, RHEB

Caption: Upon growth factor and/or chemokine stimulation active PI3K phosphorylates phosphatidylinositol (4,5)-bisphosphate (PIP2) to phosphatidylinositol (3,4,5)-triphosphate (PIP3). Duration and strength of the PIP3 signal is regulated by the PTEN or SHIP phosphatases that are converting PIP3 back to PIP2. PIP3 production leads to AKT recruitment to the membrane where it is phosphorylated atThr308 and Ser473 through PDK1 and mTORC2, respectively. Activated AKT inhibits TSC1/2 via TSC2 phosphorylation preventing it from bind RAS homolog enriched in brain (RHEB), causing activation of mTORC1 at the lysosomal surface and initiating its effect on many downstream proteins, including S6K and 4E-BP1. PTEN regulates activity of the PI3K pathway by converting PIP3 back to PIP2. Additionally upon the stimulation of the receptor tyrosine kinase RAS, RAF, MEK, and ERK are activated by sequential kinase activity that induces cell survival and proliferation Upon the growth factor stimulation AKT and JNK can be co-activated through RAS through the inhibition of PTEN transcription. Activation of either ERK1/2 or AKT leads to the phosphorylation of the FOXO and its exclusion from the nucleus which in turn decreases transcription of the FOXO target genes.
Paper: Signaling Pathways in Leukemic Stem Cells. Lindsay Gurska, et al. Adv Exp Med Biol. ;1143:1-39. PMC7249489, F2
Pathway figure: Signaling Pathways in Leukemic Stem Cells
